Complex: Lef1-Tle1-Ctnnb1 complex
Organism: Mus musculus
Source: CORUM 5.0

Subunits:
Ctnnb1
Lef1
Tle1